Mechanism by which NEDD4L prevents colorectal cancer liver metastasis
The E3 Ligase NEDD4L Prevents Colorectal Cancer Liver Metastasis via Degradation of PRMT5 to Inhibit the AKT/mTOR Signaling Pathway. Zhewen Dong, et al. Adv Sci (Weinh). 2025 Jul;12(26). PMC12244502, F7

The mechanism by which NEDD4L prevents colorectal cancer liver metastasis. In colorectal cancer cells with high NEDD4L expression, the E3 ligase NEDD4L binds to the PPNAY motif in PRMT5 resulting in the ubiquitination and degradation of PRMT5. PRMT5 degradation attenuates the methylation of an arginine residue in AKT1 to inhibit the AKT/mTOR signaling pathway, consequently decreasing colorectal cancer cell proliferation to suppress colonization and ultimately prevent colorectal cancer liver metastasis. Conversely, in colorectal cancer cells with low expression of NEDD4L, the level of NEDD4L is not sufficient to induce the ubiquitination and degradation of PRMT5, resulting in an increase in AKT1 methylarginine levels to activate the AKT/mTOR signaling pathway. The activation of the AKT/mTOR signaling pathway increases colorectal cancer cell proliferation to enhance colonization and ultimately promotes colorectal cancer liver metastasis

Automatic matches of the figure's words to Homo sapiens gene names (unchecked): NEDD4L, AKT1, PRMT5, MTOR
